Organism: Flavobacterium johnsoniae (strain ATCC 17061 / DSM 2064 / JCM 8514 / BCRC 14874 / CCUG 350202 / NBRC 14942 / NCIMB 11054 / UW101) (Cytophaga johnsonae)

Sub-pathway: pyridoxine 5'-phosphate from D-erythrose 4-phosphate
Step 3 of 5: Phosphoserine aminotransferase, gene serC (Fjoh_2462), UniProt A5FH28, EC 2.6.1.52
  O-phospho-L-serine + 2-oxoglutarate = 3-phosphooxypyruvate + L-glutamate [RHEA:14329]
  4-(phosphooxy)-L-threonine + 2-oxoglutarate = (R)-3-hydroxy-2-oxo-4-phosphooxybutanoate + L-glutamate [RHEA:16573]
  Cofactors: pyridoxal 5'-phosphate
  Location: Cytoplasm
  Function: Catalyzes the reversible conversion of 3-phosphohydroxypyruvate to phosphoserine and of 3-hydroxy-2-oxo-4-phosphonooxybutanoate to phosphohydroxythreonine.
  Evidence for the pathway: by sequence model
Step 5 of 5: Pyridoxine 5'-phosphate synthase, gene pdxJ (Fjoh_1695), UniProt A5FJ95, EC 2.6.99.2
  3-amino-2-oxopropyl phosphate + 1-deoxy-D-xylulose 5-phosphate = pyridoxine 5'-phosphate + phosphate + 2 H2O + H(+) [RHEA:15265]
  Location: Cytoplasm
  Function: Catalyzes the complicated ring closure reaction between the two acyclic compounds 1-deoxy-D-xylulose-5-phosphate (DXP) and 3-amino-2-oxopropyl phosphate (1-amino-acetone-3-phosphate or AAP) to form pyridoxine 5'-phosphate (PNP) and inorganic phosphate.
  Evidence for the pathway: by sequence model

Pathway: pyridoxine 5'-phosphate biosynthesis (cofactor biosynthesis) in Flavobacterium johnsoniae (strain ATCC 17061 / DSM 2064 / JCM 8514 / BCRC 14874 / CCUG 350202 / NBRC 14942 / NCIMB 11054 / UW101) (Cytophaga johnsonae).
